Organism: Mus musculus

Receptors in cell-cell communication lists:
- Cd151 (CD151 antigen): listed by Cain 2020, NicheNet v1, OmniPath ligrecextra; stimulation; PMID 15677332, 10842354
- Itga1 (Integrin alpha-1): listed by Cain 2020, NicheNet v1, OmniPath ligrecextra; stimulation
- Itga2 (Integrin alpha-2): listed by Cain 2020, NicheNet v1, OmniPath ligrecextra; stimulation
- Itga3 (Integrin alpha-3): listed by Cain 2020, NicheNet v1, OmniPath ligrecextra; stimulation; PMID 15677332, 10842354
- Itga6 (Integrin alpha-6): listed by Cain 2020, NicheNet v1, OmniPath ligrecextra; stimulation; PMID 10842354
- Itgb1 (Integrin beta-1): listed by Cain 2020, NicheNet v1, OmniPath ligrecextra; stimulation; PMID 15677332, 10842354
- Itga7 (Integrin alpha-7): listed by Cain 2020, NicheNet v1
- Itgb4 (Integrin beta-4): listed by Cain 2020, NicheNet v1
- Rpsa (Small ribosomal subunit protein uS2): listed by Cain 2020, NicheNet v1
- A2A864: listed by OmniPath ligrecextra; stimulation; PMID 10842354
- G3X9Q1: listed by OmniPath ligrecextra; stimulation
- Insr (Insulin receptor): listed by NicheNet v1; predicted

Ligand: Dusp18
Protein name: Dual specificity protein phosphatase 18